# Replication-associated recombination protein A (rarA, b0892, UniProt P0AAZ4)

Organism: Escherichia coli K-12 MG1655
General function: DNA-dependent DNA replication
Specific function: DNA-dependent ATPase that plays important roles in cellular responses to stalled DNA replication processes.

## Gene Ontology
Function: ATP binding; DNA binding; DNA recombination; DNA-dependent DNA replication; replisome